KDELR2 (Homo sapiens): relations recorded in Comparative Toxicogenomics Database
Gene-to-gene relations here were derived automatically, often by joining two papers through a shared chemical. They need not mean that one gene acts on the other.

KDELR2 has its expression controlled by NOG [PMID 27188386]; TP53 [PMID 19946333].
KDELR2 is affected by 17beta-hydroxy-5alpha-androstan-3-one [PMID 29581250]; 2,2',4,4'-Tetrabromodiphenyl ether [PMID 19095052]; 2-methylcholine [PMID 21179406]; Salinomycin [PMID 19682730]; T-2 toxin [PMID 31863870]; atrazine [PMID 22378314]; benzo[a]pyrene [PMID 26238291, 27901495]; bis(2-ethylhexyl) phthalate [PMID 31163220]; bisphenol A [PMID 21786754, 30903817]; carbamazepine [PMID 25979313]; copper(II) sulfate [PMID 19549813]; crocidolite asbestos [PMID 18687144]; cyclosporin A [PMID 20106945, 25562108, 27989131]; diuron [PMID 35967413]; dorsomorphin [PMID 27188386]; formaldehyde [PMID 23649840]; genistein [PMID 26865667]; ivermectin [PMID 32959892]; methyl methanesulfonate [PMID 23649840]; methylmercury chloride [PMID 28001369]; mifepristone [PMID 17584828]; nickel atom [PMID 24768652, 25583101]; phenylmercury acetate [PMID 26272509, 27188386]; picoxystrobin [PMID 33512557]; piroxicam [PMID 21858171].
KDELR2 is affected by pyrimidifen [PMID 33512557]; temozolomide [PMID 31758290]; thapsigargin [PMID 22378314]; thifluzamide [PMID 33512557]; trichostatin A [PMID 24935251, 26272509, 27188386]; tunicamycin [PMID 22378314]; valproic acid [PMID 19101580, 23179753, 23527032, 26272509, 27188386].